SKIC3 (Homo sapiens): relations recorded in Comparative Toxicogenomics Database
Gene-to-gene relations here were derived automatically, often by joining two papers through a shared chemical. They need not mean that one gene acts on the other.

SKIC3 has its state changed by AQP7 [PMID 11972053, 32406909]; AQP9 [PMID 11972053, 19341753, 32406909]; AS3MT [PMID 28537708, 32406909]; CTSL [PMID 23968587, 32406909]; GSTO1 [PMID 16930657, 32406909]; PNP [PMID 12928150, 19248796, 32406909]; SLCO1B1 [PMID 16479312, 32406909].
SKIC3 is affected by 2,2',4,4'-Tetrabromodiphenyl ether [PMID 31675489]; Arsenic [PMID 25304211]; N(alpha)-methyl-L-tryptophan [PMID 31054353]; PhIP [PMID 20816883]; Resveratrol [PMID 23557933]; Selenium [PMID 19244175]; Vitamin E [PMID 19244175]; aristolochic acid A [PMID 33212167]; arsenite(3-) [PMID 32406909]; bisphenol A [PMID 25047013]; cadmium atom [PMID 35301059]; dicrotophos [PMID 28302478]; diethylstilbestrol [PMID 36621641]; geldanamycin [PMID 26705709]; lead(0) [PMID 28903495]; levonorgestrel [PMID 19074003]; methylmercury chloride [PMID 28001369]; perfluorooctane-1-sulfonic acid [PMID 27153767, 37528559]; potassium chromate [PMID 22714537]; silicon dioxide [PMID 25351596]; sunitinib [PMID 31533062]; testosterone undecanoate [PMID 19074003]; tetrahydropalmatine [PMID 20109541]; theophylline [PMID 18951874]; thimerosal [PMID 27188386].
SKIC3 is affected by trichostatin A [PMID 26272509].
SKIC3 is in a complex with G3BP1.